Reaction: S-Adenosyl-L-methionine + 3'-Hydroxy-N-methyl-(S)-coclaurine <-> S-Adenosyl-L-homocysteine + (S)-Reticuline (SABIO-RK)